Pathway: tRNA modification
Organism: Saccharophagus degradans (strain 2-40 / ATCC 43961 / DSM 17024)

Class: tRNA modification

Member: tRNA-cytidine(32) 2-sulfurtransferase, gene ttcA (Sde_2225), UniProt Q21IJ4, EC 2.8.1.-
  cytidine(32) in tRNA + S-sulfanyl-L-cysteinyl-[cysteine desulfurase] + AH2 + ATP => 2-thiocytidine(32) in tRNA + L-cysteinyl-[cysteine desulfurase] + A + AMP + diphosphate + H(+) [RHEA:57048]
  Cofactors: Mg(2+), [4Fe-4S] cluster
  Location: Cytoplasm
  Function: Catalyzes the ATP-dependent 2-thiolation of cytidine in position 32 of tRNA, to form 2-thiocytidine (s(2)C32). The sulfur atoms are provided by the cysteine/cysteine desulfurase (IscS) system.
  Evidence for the pathway: by sequence model
